CITED1 (Cbp/p300-interacting transactivator, with Glu/Asp-rich carboxy-terminal domain, 1)
Signalling relations curated in SPIKE. Organism: Homo sapiens.

Interacts with: SNORD12C [PMID 10982355]; JUN [PMID 10327051]; SMAD4 [PMID 9707553]; ATF2 [PMID 10327051]